Spinal cord neuron specification enabled by fmr1 Drer
Organism: Danio rerio
Type: Gene Ontology causal activity model

Activities:
1. activity of fmr1 [PMID 36408418]
   is causally upstream of or within ventral spinal cord interneuron differentiation [PMID 36408418]

2. activity of fmr1 [PMID 36408418]
   is causally upstream of or within spinal cord association neuron specification [PMID 36408418]

Gene products: fmr1